A compound

## Properties
- Formula: C14H9Cl2N3S2
- Exact mass: 352.9615
- Mol weight: 354.28

Name of this compound: Luliconazole
KEGG compound C13478

## Comment
- Same as: D01980

## Cross-references
- CAS: 187164-19-8
- PubChem: 586216
- NIKKAJI: J937.034J
